Reactions and enzymes of one metabolic pathway
- chorismate mutase (EC 5.4.99.5) [Saccharomyces cerevisiae S288C ARO7; Escherichia coli K-12 pheA, tyrA; Arabidopsis thaliana CM1, CM2, CM3; Bacillus subtilis subsp. subtilis str. 168 aroA, aroH]: Chorismate = prephenate
   note: natural substrates
   ids: KEGG R01715; MetaCyc CHORISMATEMUT-RXN; SABIO-RK 1827; BRENDA BR252
- L-alanine-L-anticapsin ligase (EC 6.3.2.49) [Bacillus subtilis subsp. subtilis str. 168 bacD]: ATP + L-alanine + L-anticapsin = ADP + phosphate + bacilysin
   note: natural substrates
   ids: MetaCyc RXN-16296; BRENDA BR48759
- no enzyme assigned;  (EC 2.6.1): 3-[(1R,2S,5R,6S)-5-Hydroxy-7-oxabicyclo[4.1.0]heptan-2-yl]-2-oxopropanoate + L-Phenylalanine <=> L-Dihydroanticapsin + Phenylpyruvate
   note: natural substrates
   ids: MetaCyc RXN-16297
-  (EC 1.3.1.aa); no enzyme assigned: (3E)-3-[(1R,5R,6S)-5-Hydroxy-7-oxabicyclo[4.1.0]heptan-2-ylidene]-2-oxopropanoate + NADH + H+ <=> 3-[(1R,2S,5R,6S)-5-Hydroxy-7-oxabicyclo[4.1.0]heptan-2-yl]-2-oxopropanoate + NAD+
   note: natural substrates
   ids: MetaCyc RXN-16298_WOP
-  (EC 1.3.1.aa): 3-[(2S,5R)-5-hydroxy-7-oxabicyclo[4.1.0]heptan-2-yl]-2-oxopropanoate + NADP+ = 3-[(2Z,5R)-5-hydroxy-7-oxabicyclo[4.1.0]heptan-2-ylidene]-2-oxopropanoate + NADPH + H+
   note: natural substrates
   ids: MetaCyc RXN-16265
-  (EC 1.3.1.aa): 3-[(2S,5R)-5-hydroxy-7-oxabicyclo[4.1.0]heptan-2-yl]-2-oxopropanoate + NAD+ = 3-[(2Z,5R)-5-hydroxy-7-oxabicyclo[4.1.0]heptan-2-ylidene]-2-oxopropanoate + NADH + H+
   note: natural substrates
   ids: MetaCyc RXN-16265_WOP
-  (EC 1.3.1.aa): 3-[(2S,5R)-5-hydroxy-7-oxabicyclo[4.1.0]heptan-2-yl]-2-oxopropanoate + NADP+ = 3-[(2E,5R)-5-hydroxy-7-oxabicyclo[4.1.0]heptan-2-ylidene]-2-oxopropanoate + NADPH + H+
   note: natural substrates
   ids: MetaCyc RXN-16298
-  (EC 1.14.13): 3-[(1E,4R)-4-hydroxycyclohex-2-en-1-ylidene]-2-oxopropanoate + dioxygen + reduced two electron carrier = 3-[(2E,5R)-5-hydroxy-7-oxabicyclo[4.1.0]heptan-2-ylidene]-2-oxopropanoate + H2O + oxidized electron carrier
   note: natural substrates, generic
   ids: MetaCyc RXN-16299
- prephenate decarboxylase (EC 4.1.1.100) [Bacillus subtilis subsp. subtilis str. 168 bacA]: prephenate = 3-[(4R)-4-hydroxycyclohexa-1,5-dien-1-yl]-2-oxopropanoate + CO2
   note: natural substrates
   ids: MetaCyc RXN-16263; BRENDA BR51243
- dihydroanticapsin dehydrogenase (EC 1.1.1.385) [Bacillus subtilis subsp. subtilis str. 168 bacC]: L-dihydroanticapsin + NAD+ = L-anticapsin + NADH + H+
   note: natural substrates
   ids: MetaCyc RXN-16285; BRENDA BR51207
- 3-[(4R)-4-hydroxycyclohexa-1,5-dien-1-yl]-2-oxopropanoate isomerase (EC 5.3.3.19) [Bacillus subtilis subsp. subtilis str. 168 bacB]: 3-[(2E,5R)-5-hydroxy-7-oxabicyclo[4.1.0]heptan-2-ylidene]-2-oxopropanoate = 3-[(2Z,5R)-5-hydroxy-7-oxabicyclo[4.1.0]heptan-2-ylidene]-2-oxopropanoate
   note: natural substrates
   ids: MetaCyc RXN-16300
- 3-[(4R)-4-hydroxycyclohexa-1,5-dien-1-yl]-2-oxopropanoate isomerase (EC 5.3.3.19) [Bacillus subtilis subsp. subtilis str. 168 bacB]: 3-[(4R)-4-hydroxycyclohexa-1,5-dien-1-yl]-2-oxopropanoate = 3-[(1E,4R)-4-hydroxycyclohex-2-en-1-ylidene]-2-oxopropanoate
   note: natural substrates
   ids: MetaCyc RXN-16264; BRENDA BR51252
Gene names in square brackets are Swiss-Prot proteins with that EC number.

Pathway: bacilysin biosynthesis (MetaCyc pathway; reactions matched in BKMS-react)